glycerol-3-phosphate 1-dehydrogenase (NADP(+))
Rhea reaction RHEA:19773

Enzyme classification: EC 1.1.1.177, glycerol-3-phosphate 1-dehydrogenase (NADP(+))
Equation: sn-glycerol 3-phosphate + NADP(+) = D-glyceraldehyde 3-phosphate + NADPH + H(+)
Participants:
- sn-glycerol 3-phosphate [sn-glycerol 3-phosphate(2−)]: CHEBI:57597; formula C3H7O6P, charge -2; SMILES O=P([O-])([O-])OC[C@H](O)CO
- NADP(+) [NADP(3−)]: CHEBI:58349; formula C21H25N7O17P3, charge -3; SMILES NC(=O)c1ccc[n+]([C@@H]2O[C@H](COP(=O)([O-])OP(=O)([O-])OC[C@H]3O[C@@H](n4cnc5c(N)ncnc54)[C@H](OP(=O)([O-])[O-])[C@@H]3O)[C@@H](O)[C@H]2O)c1
- D-glyceraldehyde 3-phosphate [D-glyceraldehyde 3-phosphate(2−)]: CHEBI:59776; formula C3H5O6P, charge -2; SMILES O=C[C@H](O)COP(=O)([O-])[O-]
- NADPH [NADPH(4−)]: CHEBI:57783; formula C21H26N7O17P3, charge -4; SMILES NC(=O)C1=CN([C@@H]2O[C@H](COP(=O)([O-])OP(=O)([O-])OC[C@H]3O[C@@H](n4cnc5c(N)ncnc54)[C@H](OP(=O)([O-])[O-])[C@@H]3O)[C@@H](O)[C@H]2O)C=CC1
- H(+) [hydron]: CHEBI:15378; formula H, charge 1; SMILES [H+]
Reaction SMILES (left to right): O=P([O-])([O-])OC[C@H](O)CO.NC(=O)C1=CC=C[N+]([C@@H]2O[C@H](COP(=O)([O-])OP(=O)([O-])OC[C@H]3O[C@@H](N4C=NC5=C4N=CN=C5N)[C@H](OP(=O)([O-])[O-])[C@@H]3O)[C@@H](O)[C@H]2O)=C1>>[H]C(=O)[C@H](O)COP(=O)([O-])[O-].NC(=O)C1=CN([C@@H]2O[C@H](COP(=O)([O-])OP(=O)([O-])OC[C@H]3O[C@@H](N4C=NC5=C4N=CN=C5N)[C@H](OP(=O)([O-])[O-])[C@@H]3O)[C@@H](O)[C@H]2O)C=CC1.[H+]
Status: approved, chemically balanced.
Gene Ontology function: GO:0047014 glycerol-3-phosphate 1-dehydrogenase (NADP+) activity
Cross-references: MetaCyc 1.1.1.177-RXN; KEGG R00845

Literature: PMID:1024580, PMID:4152128
